EC 6.3.2.1, pantoate---beta-alanine ligase (SABIO-RK enzyme)
Other names: (R)-pantoate:beta-alanine ligase (AMP-forming); pantothenate synthetase; pantoate activating enzyme; pantoic-activating enzyme; D-pantoate:beta-alanine ligase (AMP-forming)
Class: Ligases > Forming carbon-nitrogen bonds > Acid--amino-acid ligases (peptide synthases)

Reactions measured:
- ATP + beta-Alanine + (R)-Pantoate <-> Diphosphate + AMP + (R)-Pantothenate
- ATP + D-Pantoate <-> Diphosphate + Pantoyl adenylate
- ATP + 4-Aminobutanoate + (R)-Pantoate <-> Diphosphate + AMP + Pantoyl-gamma-aminobutyric acid
- ATP + (R)-Pantoate + 4-Amino-3-hydroxybutanoate <-> Diphosphate + AMP + Pantoyl-gamma-amino-beta-hydroxybutyric acid
- ATP + Cysteamine + (R)-Pantoate <-> Diphosphate + AMP + Pantoyl-beta-mercaptoethylamine
- ATP + Taurine + (R)-Pantoate <-> Diphosphate + AMP + Pantoyltaurine
- ATP + Methylamine + (R)-Pantoate <-> Diphosphate + AMP + Pantoylmethylamine
- ATP + Glycolate + (R)-Pantoate <-> Unknown + Diphosphate + AMP
- ATP + Glycine + (R)-Pantoate <-> Diphosphate + AMP + Pantoylglycine
- ATP + Ethylamine + (R)-Pantoate <-> Diphosphate + AMP + Pantoylethylamine
- ATP + (R)-Pantoate + Carbamate <-> Diphosphate + AMP + Pantoylcarbamate
- ATP + 5-Aminopentanoate + (R)-Pantoate <-> Diphosphate + AMP + Pantoyl-5-aminovaleric acid